Curated lipid reactions of one Homo sapiens enzyme (SwissLipids):

- all-trans-retinal + NADPH + H(+) => all-trans-retinol + NADP(+) [RHEA:25035]
- 11-cis-retinal + NADPH + H(+) => 11-cis-retinol + NADP(+) [RHEA:54914]
- 9-cis-retinal + NADPH + H(+) => 9-cis-retinol + NADP(+) [RHEA:54918]

Name of this entry: RDH12 (Retinol dehydrogenase 12, Q96NR8), Homo sapiens.